Regulated entity: GRAP
Type: protein
Organism: Homo sapiens
Identifier: Q13588
Protein name: GRB2-related adapter protein

Curated causal relations that act on it:
- ABL1 (Tyrosine-protein kinase ABL1) up-regulates GRAP by binding.
  Evidence (PMID 23399893; Homo sapiens, leukemia cell): We show that the grb2-related adapter protein, gads, also associates with bcr-abl, specifically through y177 and demonstrate that bcr-abl-driven lymphoid disease requires gads
- FRS2 (Fibroblast growth factor receptor substrate 2) up-regulates GRAP by binding.
  Evidence (PMID 11997436; Homo sapiens): Complex formation between grb2 and frs2_ is mediated by y196, y306, y349, and y392 of frs2_ (designated direct grb2-binding sites;ref. 1). In addition, frs2_ recruits grb2 indirectly by means of the protein tyrosine phosphatase shp2 by way of residues y436 and y471 (designated shp2-binding sites;ref. 2).
- MET (Hepatocyte growth factor receptor) up-regulates GRAP by binding.
  Evidence (PMID 8662889; Homo sapiens): To efficiently promote transformation met requires direct binding with grb2.
- SHC1 (SHC-transforming protein 1) up-regulates GRAP by binding.
  Evidence (PMID 8995379; Homo sapiens, T-lymphocyte): T cell activation effects an increase in grap association with p36/38, shc, sos, and dynamin.
- VAV1 (Proto-oncogene vav) up-regulates GRAP by binding.
  Evidence (PMID 7809090; Homo sapiens): Here we report that both in cell extracts and within intact mammalian cells vav binds to grb2 (sem-5/ash/drk), an adaptor molecule which plays a key role in ras activation.